MNXR106116: Resistance-Nodulation-Cell Division (RND)

Reaction: hydrogencarbonate [side 1] + 2,4-dinitrophenyl-S-glutathione [side 1] + (5Z,8Z,11Z,14Z)-eicosatetraenoate [side 2] = hydrogencarbonate [side 2] + 2,4-dinitrophenyl-S-glutathione [side 2] + (5Z,8Z,11Z,14Z)-eicosatetraenoate [side 1]
Mass and charge balanced. Transport between compartments.
Compounds:
- hydrogencarbonate (MNXM1094693; chebi:17544), CHO3, charge -1, SMILES [H]OC(=O)[O-]
- 2,4-dinitrophenyl-S-glutathione (MNXM1101886; chebi:133977), C16H18N5O10S, charge -1, SMILES [NH3+][C@@H](CCC(=O)N[C@@H](CSC1=C([N+](=O)[O-])C=C([N+](=O)[O-])C=C1)C(=O)NCC(=O)[O-])C(=O)[O-]
- (5Z,8Z,11Z,14Z)-eicosatetraenoate (MNXM1107770; chebi:32395), C20H31O2, charge -1, SMILES CCCCC/C=C\C/C=C\C/C=C\C/C=C\CCCC(=O)[O-]
EC numbers: 2.A.60.1.5

The same reaction in each source database:
- BiGG r2219 (Resistance-Nodulation-Cell Division (RND)): Bicarbonate [extracellular] + Arachidonic acid [cytosol] + S-glutathionyl-2-4-dinitrobenzene [extracellular] = Bicarbonate [cytosol] + Arachidonic acid [extracellular] + S-glutathionyl-2-4-dinitrobenzene [cytosol]
- VMH r2219: Bicarbonate [cytosol] + arachidonate [extracellular] + 1-(S-Glutathionyl)-2,4-Dinitrobenzene [cytosol] => Bicarbonate [extracellular] + arachidonate [cytosol] + 1-(S-Glutathionyl)-2,4-Dinitrobenzene [extracellular]
